Organism: Homo sapiens

Regulation collected from pathway and interaction resources:
FGFR3 (Fibroblast growth factor receptor 3) acts on [this gene product] [HPRD, PhosphoPoint, SPIKE; PMID 16169070]
MARK3 (MAP/microtubule affinity-regulating kinase 3) acts on [this gene product] [HPRD, PhosphoPoint, SPIKE; PMID 16169070]
TWF2 (Twinfilin-2) acts on [this gene product] [HPRD, PhosphoPoint, SPIKE; PMID 16169070]
Signalling regulators without a cited paper, each activates [this gene product]: AKT1, CSNK2A1, MAST2, PRKCQ, STK11 [PhosphoNetworks, Wang]; BTK, PRKCA, PTK2, PTK2B [Wang]
EGR1 (Early growth response protein 1) induces transcription of [this gene product] [ExTRI, NTNU.Curated; PMID 16987240, 21257751]
CREB1 (Cyclic AMP-responsive element-binding protein 1) induces transcription of [this gene product] [ExTRI, NTNU.Curated; PMID 16987240]
FOS (Protein c-Fos) induces transcription of [this gene product] [HTRI, HTRIdb, DoRothEA confidence D; PMID 20359597]
REST (RE1-silencing transcription factor) represses transcription of [this gene product] [ENCODE-proximal, TRRUST, DoRothEA confidence D; PMID 19118055]
Binding partners, no direction known: ACACA [HPRD, SPIKE; PMID 16169070, 16713569]; ATXN2 [HPRD, SPIKE; PMID 16169070, 16713569]; CBFB [HPRD, SPIKE; PMID 16169070]; CCDC92 [HPRD, SPIKE; PMID 16169070]; LRRK2 [HINT, IntAct, Lit-BM-17; PMID 24510904, 29513927, 24947832]; MGLL [HPRD, SPIKE; PMID 16169070]; MOGS [HPRD, SPIKE; PMID 16169070]; OGG1 [HPRD, SPIKE; PMID 16169070]; POLD1 [HPRD, SPIKE; PMID 16169070]; POLR2E [HPRD, SPIKE; PMID 16169070]; PTEN [HPRD, SPIKE; PMID 16169070]; RXRG [HPRD, SPIKE; PMID 16169070]; S100A8 [HPRD, SPIKE; PMID 16169070]; SAFB2 [HPRD, SPIKE; PMID 16169070]; SLC25A6 [HPRD, SPIKE; PMID 16169070]; TAFAZZIN [HPRD, SPIKE; PMID 16169070]; UBTF [HPRD, SPIKE; PMID 16169070]; WWTR1 [HPRD, SPIKE; PMID 16169070]; YLPM1 [HPRD, SPIKE; PMID 16169070, 17145710]

Intercellular roles and location: ecm, intracellular, ligand, secreted

Target: CHGB
Identifier: P05060
Protein name: Secretogranin-1